Data on one enzyme class from the literature (BRENDA) (part 4 of 4)

You, B.; Shan, Y.; Shi, S.; Li, X.; You, Y. Effects of ADAM10 upregulation on progression, migration, and prognosis of nasopharyngeal carcinoma (2015), Cancer Sci., 106, 1506-1514 .
Organisms: Homo sapiens
Function: malfunction (enzyme knockdown inhibits the CNE-2 nasopharyngeal carcinoma cell proliferation and migration); physiological function (enzyme overexpression promotes the progression and migration of nasopharyngeal carcinoma)
Expression: up-regulated (enzyme expression is significantly elevated in nasopharyngeal carcinoma)
Subunits: x * 62000, SDS-PAGE
Application: medicine (patients with nasopharyngeal carcinoma with high expression of the enzyme have shorter overall survival rates)

Altmeppen, H.C.; Prox, J.; Krasemann, S.; Puig, B.; Kruszewski, K.; Dohler, F.; Bernreuther, C.; Hoxha, A.; Linsenmeier, L.; Sikorska, B.; Liberski, P.P.; Bartsch, U.; Saftig, P.; Glatzel, M. The sheddase ADAM10 is a potent modulator of prion disease (2015), eLife, 4, e04260 .
Organisms: Mus musculus
Natural substrates and products: the enzyme can cut normal prion proteins from the surface of neurons
Function: malfunction (enzyme depletion in forebrain neurons leads to posttranslational increase of cellular prion protein levels); physiological function (the enzyme is a potent modulator of prion disease)
Source tissue: forebrain; neuron
Subunits: x * 70000, SDS-PAGE

Kuhn, P.H.; Colombo, A.V.; Schusser, B.; Dreymueller, D.; Wetzel, S.; Schepers, U.; Herber, J.; Ludwig, A.; Kremmer, E.; Montag, D.; Mueller, U.; Schweizer, M.; Saftig, P.; Braese, S.; Lichtenthaler, S.F. Systematic substrate identification indicates a central role for the metalloprotease ADAM10 in axon targeting and synapse function (2016), eLife, 5, e12748 .
Organisms: Mus musculus
Natural substrates and products: beta-amyloid precursor protein + H2O -> sAPP-alpha fragment + C-terminal fragment; cadherin-6 + H2O -> ?; CHL1 + H2O -> ?; CNTN2 + H2O -> ?; E-cadherin + H2O -> ?; fractalkine CX3CL1 + H2O -> ?; ISLR2 + H2O -> ?; leucine-rich repeat-containing protein 4B + H2O -> ?; matrix metalloproteinase-17 + H2O -> ?; neurexin 3 + H2O -> ?; neuroligin-1 + H2O -> ?; Notch + H2O -> ?; NRCAM + H2O -> ?
Source tissue: neuron

Endres, K.; Deller, T. Regulation of alpha-secretase ADAM10 in vitro and in vivo Genetic, epigenetic, and protein-based mechanisms (2017), Front. Mol. Neurosci., 10, 56 .
Organisms: Homo sapiens
Natural substrates and products: alcadein + H2O -> ?; annexin A1 + H2O -> ?; beta-amyloid precursor protein + H2O -> sAPP-alpha fragment + C-terminal fragment; Bri2 + H2O -> ?; C4.4A + H2O -> ?; Cad6B + H2O -> ?; CD154 + H2O -> ?; cell adhesion molecule 1 + H2O -> ?; collagen type XVII + H2O -> ?; coxsackievirus and adenovirus receptor + H2O -> ?; FAT1 + H2O -> ?; gp130 + H2O -> ?; interleukin 11R + H2O -> ?; Klotho + H2O -> ?; L1 adhesion molecule + H2O -> ?; Leda-1 + H2O -> ?; N-cadherin + H2O -> ?; nerveglia antigen 2 + H2O -> ?; neuroligin 1 + H2O -> ?; Notch-1 + H2O -> ?; PMEL17 + H2O -> ?; SIRPalpha + H2O -> ?; TACI + H2O -> ?; TREM2 + H2O -> ?
Metals and ions: Zn2+ (dependent on)
Activators (+): tetraspanin 10; tetraspanin 12; tetraspanin 14; tetraspanin 15; tetraspanin 17; tetraspanin 33; tetraspanin 5
Function: physiological function (the enzyme has deleterious effects for patients with brain tumors because it may promote the spreading of tumor cells. The level and/or activity of ADAM10 affects neuronal structures in the adult brain, in particular dendritic spines)
Expression: up-regulated (the enzyme is upregulated at injury sites and in denervated areas of the brain following brain injury)
Localisation: endoplasmic reticulum; Golgi apparatus; plasma membrane
Source tissue: brain; neuron; SH-SY5Y cell
Post-translational modification: glycoprotein (the enzyme has four potential N-glycosylation sites (N267, N278, N439 and N551))
Subunits: x * 68000, mature enzyme, SDS-PAGE

Ruiz-Arroyo, V.M.; Garcia-Robles, I.; Ochoa-Campuzano, C.; Goig, G.A.; Zaitseva, E.; Baaken, G.; Martinez-Ramirez, A.C.; Rausell, C.; Real, M.D. Validation of ADAM10 metalloprotease as a Bacillus thuringiensis Cry3Aa toxin functional receptor in Colorado potato beetle (Leptinotarsa decemlineata) (2017), Insect Mol. Biol., 26, 204-214 .
Organisms: Leptinotarsa decemlineata
Natural substrates and products: Cry3Aa toxin + H2O -> ?
Function: physiological function (interaction of Cry3Aa toxin with ADAM10 metalloprotease is an essential part of the mode of action of this toxin. ADAM10 is a Cry3Aa toxin functional receptor)
Source tissue: larva; midgut
Subunits: x * 1013800, calculated from amino acid sequence
pI: 7.8 (calculated from amino acid sequence)

Lundgren, J.L.; Ahmed, S.; Schedin-Weiss, S.; Gouras, G.K.; Winblad, B.; Tjernberg, L.O.; Frykman, S. ADAM10 and BACE1 are localized to synaptic vesicles (2015), J. Neurochem., 135, 606-615 .
Organisms: Rattus norvegicus
Substrates and products: 5-FAM/QXL520 + H2O -> ?
Inhibitors (-): GM-6001
Localisation: Golgi apparatus; plasma membrane; synaptic vesicle
Source tissue: brain
Subunits: x * 75000, SDS-PAGE

Siney, E.J.; Holden, A.; Casselden, E.; Bulstrode, H.; Thomas, G.J.; Willaime-Morawek, S. Metalloproteinases ADAM10 and ADAM17 mediate migration and differentiation in glioblastoma sphere-forming cells (2017), Mol. Neurobiol., 54, 3893-3905 .
Organisms: Homo sapiens
Function: malfunction (enzyme inhibition selectively increases glioma sphere-forming cell, but not neural stem cell, migration out of tumourspheres towards fibronectin)
Source tissue: glioblastoma cell; glioma sphere-forming cell

Madoux, F.; Dreymuller, D.; Pettiloud, J.P.; Santos, R.; Becker-Pauly, C.; Ludwig, A.; Fields, G.B.; Bannister, T.; Spicer, T.P.; Cudic, M.; Scampavia, L.D.; Minond, D. Discovery of an enzyme and substrate selective inhibitor of ADAM10 using an exosite-binding glycosylated substrate (2016), Sci. Rep., 6, 11 .
Organisms: Homo sapiens
Substrates and products: CXCL16 + H2O -> ?; E(Edans)-PLAQAVRSSS[O-(beta-D-Glc-(1->3)-alpha-D-GlcNAc]-K(Dabcyl) + H2O => E(Edans)-PLAQA + VRSSS[O-(beta-D-Glc-(1->3)-alpha-D-GlcNAc]-K(Dabcyl); HER2 + H2O -> ?; syndecan + H2O -> ?
Metals and ions: Zn2+ (contains zinc)
Inhibitors (-): 2-(2,4-dioxo-3-phenyl-1,3-thiazolidin-5-yl)-N-(4-ethoxyphenyl)acetamide; 3-[[1-[(2-(hydroxymethyl)-1-pyrrolidinyl)carbonyl]-2-methylpropyl]carbamoyl]octanohydroxamic acid (actinonin); 4-(1H-indol-3-yl)-4-oxobutanoic acid; 5-[(4-chlorophenyl)methyl]-5-phenylimidazolidine-2,4-dione; ADAM10 prodomain; GI254023X; marimastat; N-(3-chloro-4-methylphenyl)-2-[2-(3-methoxybenzoyl)hydrazinyl]-2-oxoacetamide (selective, non-competitive inhibitor)
Ki: 0.000883 mM for N-(3-chloro-4-methylphenyl)-2-[2-(3-methoxybenzoyl)hydrazinyl]-2-oxoacetamide (at pH 7.5 and 25°C)
IC50: 0.0065 mM for N-(3-chloro-4-methylphenyl)-2-[2-(3-methoxybenzoyl)hydrazinyl]-2-oxoacetamide (at pH 7.5 and 25°C); 0.032 mM for 5-[(4-chlorophenyl)methyl]-5-phenylimidazolidine-2,4-dione (at pH 7.5 and 25°C); 0.07 mM for 4-(1H-indol-3-yl)-4-oxobutanoic acid (IC50 above 0.07 mM, at pH 7.5 and 25°C); 0.07 mM for 2-(2,4-dioxo-3-phenyl-1,3-thiazolidin-5-yl)-N-(4-ethoxyphenyl)acetamide (IC50 above 0.07 mM, at pH 7.5 and 25°C); 0.07 mM for 3-[[1-[(2-(hydroxymethyl)-1-pyrrolidinyl)carbonyl]-2-methylpropyl]carbamoyl]octanohydroxamic acid (IC50 above 0.07 mM, at pH 7.5 and 25°C)

Riethmueller, S.; Ehlers, J.C.; Lokau, J.; Duesterhoeft, S.; Knittler, K.; Dombrowsky, G.; Groetzinger, J.; Rabe, B.; Rose-John, S.; Garbers, C. Cleavage site localization differentially controls interleukin-6 receptor proteolysis by ADAM10 and ADAM17 (2016), Sci. Rep., 6, 25550 .
Organisms: Homo sapiens
Natural substrates and products: interleukin-6 receptor + H2O -> sIL-6R fragment + C-terminal fragment
Metals and ions: Ca2+ (activation of the enzyme can be achieved by cellular influx of Ca2+)
Inhibitors (-): GI254023X; GW280264X
Source tissue: HEK-293 cell

Folkesson, M.; Li, C.; Frebelius, S.; Swedenborg, J.; Wagsaeter, D.; Williams, K.J.; Eriksson, P.; Roy, J.; Liu, M.L. Proteolytically active ADAM10 and ADAM17 carried on membrane microvesicles in human abdominal aortic aneurysms (2015), Thromb. Haemost., 114, 1165-1174 .
Organisms: Homo sapiens
Expression: up-regulated (cultured HL-60 neutrophils exposed to tobacco smoke extract show increased enzyme content, cleavage of the molecule into its active form, and release of microvesicles carrying mature enzyme)
Localisation: plasma membrane
Source tissue: aorta; blood clot (intraluminal); HL-60 cell
Subunits: x * 65000, mature enzyme, SDS-PAGE; x * 84000, proenzyme, SDS-PAGE

Enzyme: EC 3.4.24.81: ADAM10 endopeptidase.
You 2015, Protein: ADAM10 (O14672)
You 2015, Names used: a disintegrin and metalloproteinase 10; ADAM10
Altmeppen 2015, Protein: Adam10 (O35598)
Altmeppen 2015, Names used: ADAM10
Kuhn 2016, Protein: Adam10 (O35598)
Kuhn 2016, Names used: a-disintegrin-and-metalloprotease 10; ADAM10
Endres 2017, Protein: ADAM10 (O14672)
Endres 2017, Names used: a disintegrin and metalloproteinase 10; ADAM10
Ruiz-Arroyo 2017, Protein: A0A1L2JAW4 (Colorado potato beetle)
Ruiz-Arroyo 2017, Names used: ADAM10
Lundgren 2015, Protein: env (O10743)
Lundgren 2015, Names used: ADAM10
Siney 2017, Protein: ADAM10 (O14672)
Siney 2017, Names used: ADAM10
Madoux 2016, Protein: ADAM10 (O14672)
Madoux 2016, Names used: ADAM10
Riethmueller 2016, Protein: ADAM10 (O14672)
Riethmueller 2016, Names used: ADAM10
Folkesson 2015, Names used: a disintegrin and metalloproteinase-10; ADAM10